The Plasmodium Basal Complex Transmembrane Protein (BTP) Family (TC 9.B.215)

Transporter Classification Database family. Class 9: Incompletely Characterized Transport Systems; subclass 9.B: Putative transport proteins.

The intraerythrocytic developmental cycle of Plasmodium falciparum is completed with the release of up to 32 invasive daughter cells, the merozoites, into the blood stream. Before release, the final step of merozoite development is the assembly of the cortical pellicle, a multi-layered membrane structure. This unique apicomplexan feature includes the inner membrane complex (IMC) and the parasite's plasma membrane. A dynamic ring structure, referred to as the basal complex, is part of the IMC and helps to divide organelles and abscises in the maturing daughter cells. Kono et al. 2016 analyzed the dynamics of the basal complex of P. falciparum. They identified a novel transmembrane protein of the basal complex termed BTP1, which is probably specific to the genus Plasmodium. It colocalizes with the known basal complex marker protein MORN1 and shows distinct dynamics as well as localization when compared to other IMC proteins during schizogony. Using a parasite plasma membrane marker cell line, Kono et al. 2016 correlated dynamics of the basal complex with the acquisition of the maternal membrane. The found that the plasma membrane invagination and IMC propagation are interlinked during the final steps of cell division. A transport function for BTP1 has been suggested.